Caption: Overview of genomic instability targets and relevant drugs. Thalidomide induces dickkopf WNT signaling pathway inhibitor 1 (DKK1) that blocks the interaction between frizzled (FZD) receptors and lowdensity lipoprotein receptor-related protein 5 (LRP5) resulting in phosphorylation, ubiquitination and proteasomal degradation of b-catenin by destruction complex including adenomatosis polyposis coli (APC), glycogen synthase kinase 3 (GSK3), Axin and casein kinase 1 alpha (CK1α). Veliparib inhibits poly(ADP-ribose) polymerase 1 (PARP1) involved in various DNA repair pathways and in the maintenance of genomic stability. Vorinostat and Panobinostat are inhibitors of histone deacetylases (HDACs) that catalyze the removal of the acetyl moiety from the lysine residues of histones and non-histone proteins. Azacytidine is used to inhibit the activity of DNA methyltransferases which catalyze DNA methylation of cytosine resulting in transcriptional inhibition and gene silencing. GRN163L is an inhibitor of telomerase which prevents the shortening of telomeres length. Dinaciblib inhibits the activity of cyclin-dependent kinase (CDK) 1, 2, 5, 9, and 12 that play essential roles in cell cycle regulation. Filanesib inhibits kinesin spindle protein (KSP) which is important for the proper separation of spindle poles during mitosis. Alisertib (MLN8237) is a selective aurora A kinase (AURKA) inhibitor, while Danusertib, ENMD-2076 and AT9283 act by inhibiting both AURKA and B that have essential roles in mitosis.
Paper: Drug Targeting of Genomic Instability in Multiple Myeloma. Meral Beksac, et al. Front Genet. 2020;11:228. PMC7179656, F1
Pathway figure: Genomic instability targets and relevant drugs
